Unblocking of NMDA receptors, glutamate binding and activation

Organism: Homo sapiens
Source: Reactome R-HSA-438066; GO: regulation of NMDA receptor activity (GO:2000310)

Part of: Activation of NMDA receptors and postsynaptic events

At resting membrane potential, the NMDA receptor ion channel is blocked by extracellular Mg2+ ions and is unable to mediate ion permeation upon binding of ligands (glutamate, glycine, D-serine, NMDA). The voltage block is removed upon depolarization of the post-synaptic cell membrane and Mg2+ is expelled from the NMDA receptor pore (channel), resulting in activated ligand-bound NMDA receptors. The depolarization of the membrane may happen in response to activation of Ca2+ impermeable AMPA receptors, which facilitates Na+ influx, contributing to the unblocking of NMDA receptors. For review, please refer to Traynelis et al. 2010, Paoletti et al. 2013, and Iacobucci and Popescu 2017.
References, PMID: 20716669, 28303017, 23686171

Steps in order:

(1) Mg2+ binds GRIN1:GRIN2 NMDA receptors
The pore of the NMDA receptor is blocked by binding of Mg2+ ions. The strength of the block depends on the subunit composition of the NMDA receptor, as both the GluN1 (GRIN1, NR1) subunit and GluN2 (GRIN2, NR2) subunits interact with Mg2+ (Nowak et al. 1984, Mayer et al. 1984, Wollmuth et al. 1998, Vargas-Caballero and Robinson 2004, Siegler Retchless et al. 2012, Schwartz et al. 2012, Clarke et al. 2013, reviewed by Iacobucci and Popescu 2017).
Equation: GRIN1:GRIN2 NMDA receptors:PSD proteins [plasma membrane] + Mg2+ [extracellular region] -> GRIN1:GRIN2 NMDA receptors:PSD proteins:Mg2+ [plasma membrane]
Where:
  GRIN1:GRIN2 NMDA receptors:PSD proteins = complex of LRRC7, CAMK2 dodecamer, GRIN1:GRIN2 NMDA receptors:DLG4:DLG1,DLG2,DLG3,DLG4:NEFL:ACTN2
  CAMK2 dodecamer = complex of 12 CAMK2A,CAMK2B,(CAMK2D,CAMK2G)
  CAMK2A,CAMK2B,(CAMK2D,CAMK2G) = any of CAMK2A, CAMK2B, CAMK2D, CAMK2G
  GRIN1:GRIN2 NMDA receptors:DLG4:DLG1,DLG2,DLG3,DLG4:NEFL:ACTN2 = complex of GRIN1:GRIN2 NMDA receptors:DLG4:DLG1,DLG2,DLG3,DLG4:NEFL, ACTN2 homodimer
  GRIN1:GRIN2 NMDA receptors:DLG4:DLG1,DLG2,DLG3,DLG4:NEFL = complex of GRIN1:GRIN2 NMDA receptors:DLG4:DLG1,DLG2,DLG3,DLG4, NEFL
  GRIN1:GRIN2 NMDA receptors:DLG4:DLG1,DLG2,DLG3,DLG4 = complex of GRIN1:GRIN2 NMDA receptors, DLG4, DLG1,DLG2,DLG3,DLG4
  GRIN1:GRIN2 NMDA receptors = any of NMDAR, GRIN1:GRIN2A,C,D di-heteromers,GRIN1:GRIN2 tri-heteromers
  NMDAR = complex of 2 GRIN1, 2 GRIN2B
  GRIN1:GRIN2A,C,D di-heteromers,GRIN1:GRIN2 tri-heteromers = any of GRIN1:GRIN2A di-heterotetramer, GRIN1:GRIN2A:GRIN2C tri-heterotetramer, GRIN1:GRIN2C di-heterotetramer, GRIN1:GRIN2A:GRIN2D tri-heterotetramer, GRIN1:GRIN2B:GRIN2D tri-heterotetramer, GRIN1:GRIN2D di-heterotetramer
  GRIN1:GRIN2A di-heterotetramer = complex of 2 GRIN2A, 2 GRIN1
  GRIN1:GRIN2A:GRIN2C tri-heterotetramer = complex of GRIN2C, GRIN2A, 2 GRIN1
  GRIN1:GRIN2C di-heterotetramer = complex of 2 GRIN2C, 2 GRIN1
  GRIN1:GRIN2A:GRIN2D tri-heterotetramer = complex of GRIN2A, 2 GRIN1, GRIN2D
  GRIN1:GRIN2B:GRIN2D tri-heterotetramer = complex of 2 GRIN1, GRIN2D, GRIN2B
  GRIN1:GRIN2D di-heterotetramer = complex of 2 GRIN1, 2 GRIN2D
  DLG1,DLG2,DLG3,DLG4 = any of DLG1 homotetramer, DLG2, DLG3, DLG4
  DLG1 homotetramer = complex of 4 DLG1
  ACTN2 homodimer = complex of 2 ACTN2
  GRIN1:GRIN2 NMDA receptors:PSD proteins:Mg2+ = complex of GRIN1:GRIN2 NMDA receptors:PSD proteins, Mg2+
References, PMID: 6325946, 9481670, 22246434, 28303017, 6320006, 23447622, 22593057, 15240809
Followed by: step 2

(2) Glycine and glutamate ligands bind GRIN1:GRIN2 NMDA receptor
NMDA receptors require binding of two ligands: agonist, glutamate and co-agonist, glycine or D-serine. The extracellular ligand binding domain in GluN1 (GRIN1, NR1) subunits binds co-agonist glycine or D-serine and the extracellular ligand binding domain in GluN2 (GRIN2, NR2) binds glutamate. In total, two molecules of glycine or D-serine (one for each of the two GluN1 subunits) and two molecules of glutamate (one for each of the two GluN2 subunits) are bound to activate one NMDA receptor (Kleckner and Dingledine 1988, Benveniste and Mayer 1991, Furukawa et al. 2005).
Equation: 2 L-Glu [extracellular region] + GRIN1:GRIN2 NMDA receptors:PSD proteins:Mg2+ [plasma membrane] + 2 Gly,D-Ser [extracellular region] -> Gly,D-Ser:L-Glu:GRIN1:GRIN2 NMDA receptors:PSD proteins:Mg2+ [plasma membrane]
Where:
  L-Glu = L-glutamate(1-)
  Gly,D-Ser = any of Gly, D-Ser
  Gly = glycine zwitterion
  D-Ser = D-serine zwitterion
  Gly,D-Ser:L-Glu:GRIN1:GRIN2 NMDA receptors:PSD proteins:Mg2+ = complex of 2 L-Glu, GRIN1:GRIN2 NMDA receptors:PSD proteins:Mg2+, 2 Gly,D-Ser
References, PMID: 16281028, 2841759, 1710938
Follows, from another pathway: Release of L-Glutamate at the synapse (in Glutamate Neurotransmitter Release Cycle)
Followed by: step 5, step 3

(3) Ca2+ influx into the post-synaptic cell
NMDA receptors are activated upon binding of two ligands, glutamate and glycine or D-serine. The activation leads to Ca2+ influx into the post-synaptic cell. The local rise in the Ca2+ ion concentration further leads to activation of several Ca2+ dependent pathways leading to long term changes in the synapse (Cairns et al. 2003, reviewed by Luscher and Malenka 2012 and Sanz-Clemente et al. 2013).
Equation: Ca2+ [extracellular region] -> Ca2+ [cytosol]
Enzyme or catalyst: Gly,D-Ser:L-Glu:GRIN1:GRIN2 NMDA receptors [plasma membrane], excitatory extracellular ligand-gated monoatomic ion channel activity
Negative regulators: Ifenprodil [extracellular region]
Where:
  Gly,D-Ser:L-Glu:GRIN1:GRIN2 NMDA receptors = complex of GRIN1:GRIN2 NMDA receptors:PSD proteins, 2 L-Glu, 2 Gly,D-Ser
  Ifenprodil = ifenprodil [Guide to Pharmacology:5472]
References, PMID: 22343826, 22510460, 12815021
Leads on, in another pathway, to: Calcium binds calmodulin at the synapse (in Long-term potentiation)

(4) Membrane depolarization upon activation of Ca impermeable AMPA receptors
Membrane depolarization occurs due to glutamate dependent activation of Ca-impermeable AMPA receptors, which permits the influx of Na+ ions. The depolarization triggers the removal of Mg2+ from the NMDA receptor pore to facilitate its activation. Therefore, activation of AMPA receptors by glutamate precedes activation of NMDA receptors.
Equation: Na+ [extracellular region] -> Na+ [cytosol]
Enzyme or catalyst: Ca impermeable AMPA receptor ligand complex [plasma membrane], excitatory extracellular ligand-gated monoatomic ion channel activity
Activators (+): Gly,D-Ser:L-Glu:GRIN1:GRIN2B NMDA receptors:p-T286-CaMKII dodecamer:CALM1:4xCa2+ [plasma membrane]
Where:
  Ca impermeable AMPA receptor ligand complex = complex of L-Glu, Ca impermeable AMPA receptors
  Ca impermeable AMPA receptors = any of AMPA receptors containing GluR2 (heteromers), AMPA receptors containing GluR1 and GluR2, AMPA receptors containing GluR2 (homomers)
  AMPA receptors containing GluR2 (heteromers) = complex of 2 GluR3/GluR4, 2 GRIA2
  GluR3/GluR4 = any of GRIA3, GRIA4
  AMPA receptors containing GluR1 and GluR2 = complex of 2 GRIA2, 2 GRIA1
  AMPA receptors containing GluR2 (homomers) = complex of 4 GRIA2
  Gly,D-Ser:L-Glu:GRIN1:GRIN2B NMDA receptors:p-T286-CaMKII dodecamer:CALM1:4xCa2+ = complex of Gly,D-Ser:L-Glu:GRIN1:GRIN2B NMDA receptors, p-T286-CaMKII dodecamer:CALM1:4xCa2+
  Gly,D-Ser:L-Glu:GRIN1:GRIN2B NMDA receptors = complex of 2 L-Glu, 2 Gly,D-Ser, GRIN1:GRIN2B NMDA receptors:PSD proteins
  GRIN1:GRIN2B NMDA receptors:PSD proteins = complex of LRRC7, GRIN1:GRIN2B NMDA receptors:DLG4:DLG1,DLG2,DLG3,DLG4:NEFL:ACTN2, CAMK2 dodecamer
  GRIN1:GRIN2B NMDA receptors:DLG4:DLG1,DLG2,DLG3,DLG4:NEFL:ACTN2 = complex of ACTN2 homodimer, GRIN1:GRIN2B NMDA receptors:DLG4:DLG1,DLG2,DLG3,DLG4:NEFL
  GRIN1:GRIN2B NMDA receptors:DLG4:DLG1,DLG2,DLG3,DLG4:NEFL = complex of GRIN1:GRIN2B NMDA receptors:DLG4:DLG1,DLG2,DLG3,DLG4, NEFL
  GRIN1:GRIN2B NMDA receptors:DLG4:DLG1,DLG2,DLG3,DLG4 = complex of GRIN1:GRIN2B NMDA receptors, DLG4, DLG1,DLG2,DLG3,DLG4
  GRIN1:GRIN2B NMDA receptors = any of NMDAR, GRIN1:GRIN2B:GRIN2D tri-heterotetramer
  p-T286-CaMKII dodecamer:CALM1:4xCa2+ = complex of 12 CALM1:4xCa2+, p-T286-CAMK2 dodecamer
  CALM1:4xCa2+ = complex of 4 Ca2+, CALM1
  p-T286-CAMK2 dodecamer = complex of 12 p-T286-CAMK2A,p-T287-CAMK2B,(p-T287-CAMK2D,p-T287-CAMK2G)
  p-T286-CAMK2A,p-T287-CAMK2B,(p-T287-CAMK2D,p-T287-CAMK2G) = any of p-T286-CAMK2A, p-T287-CAMK2B, p-T287-CAMK2D, p-T287-CAMK2G
  p-T286-CAMK2A: with O-phospho-L-threonine at 286
  p-T287-CAMK2B: with O-phospho-L-threonine at 287
  p-T287-CAMK2D: with O-phospho-L-threonine at 287
  p-T287-CAMK2G: with O-phospho-L-threonine at 287
References, PMID: 9648857
Followed by: step 5

(5) Unblocking of GRIN1:GRIN2 NMDA receptors
NMDA receptors are activated in a two-step mechanism, first by ligand binding and then by removal of the voltage dependent Mg2+ block. At resting membrane potential, NMDA receptors can bind the agonist (glutamate) and the co-agonist (glycine), but cannot be activated by ligand alone due to the presence of Mg2+ ion in the pore of the channel. Then, the membrane is depolarized, through the influx of Na+ through other membrane resident channels, which triggers the removal of Mg2+ from the NMDA receptor pore. Once Mg2+ is expelled, ligand-bound NMDA receptors become active (Wollmuth et al. 1998, Clarke et al. 2013).
Equation: Gly,D-Ser:L-Glu:GRIN1:GRIN2 NMDA receptors:PSD proteins:Mg2+ [plasma membrane] -> Mg2+ [extracellular region] + Gly,D-Ser:L-Glu:GRIN1:GRIN2 NMDA receptors [plasma membrane]
Activators (+): Ca impermeable AMPA receptor ligand complex [plasma membrane] | Na+ [cytosol]
References, PMID: 9481670, 23447622

Participating genes (21): ACTN2, CALM1, CAMK2A, CAMK2B, CAMK2D, CAMK2G, DLG1, DLG2, DLG3, DLG4, GRIA1, GRIA2, GRIA3, GRIA4, GRIN1, GRIN2A, GRIN2B, GRIN2C, GRIN2D, LRRC7, NEFL